Curated chemical-gene interactions, Comparative Toxicogenomics Database
Organism: Mus musculus

The compound binds to protein:
- Htr3a (PMID 20800662)

Compound: GR 65630 (MeSH C059068)
